MRPS5 (SGD:S000000455)
GO-CAM causal activity model. Organism: Saccharomyces cerevisiae S288C.

Annotated activities:
- MRPS5 acts in mitochondrial translation [curator inference: PMID 11278769]
- MRPS5 has structural constituent of ribosome [direct assay: PMID 11278769]
Other statements:
- MRPS5 (located in mitochondrion) [high throughput direct assay: PMID 24769239]
- MRPS5 (part of mitochondrial small ribosomal subunit) [direct assay: PMID 11278769]